# VPS4 complex
Organism: Saccharomyces cerevisiae S288C
Complex Portal accession: CPX-334
Also called: ESCRT-IV complex; Vacuolar protein sorting-associated complex; Endosomal sorting complex required for transport-IV complex

An AAA-ATPase that is probably the main energy-providing system for the membrane deformation and abscission function of the ESCRT machinery consisting of ESCRT-0 (CPX-1622), -I (CPX-940), -II (CPX-1623), -III (CPX-1624) and -IV (this complex) . Required for the dissociation and recycling of ESCRT-III complex subunits from vesicle and plasma membranes as well as the midbody during the final stages of cytokinesis where it causes constriction of the ESCRT-III polymer and fission of the associated membrane neck. Multiple disassembly reactions are performed until ESCRT-III dissociation has been completed. VPS4 ATPase activity is regulated by a) ESCRT-III interactions with VPS4 which enhance ATP hydrolysis by relieving autoinhibition of the AAA domain and b) binding of the VTA1 homodimers (Q06263) which both promotes VPS4 oligomerization and enhances ATP hydrolysis. Binding of ESCRT-III subunits DID2 (P69771) or VPS60 (Q03390) to the amino-terminal of VTA1 relieves autoinhibition within VTA1 to further enhance stimulation of VPS4 ATP hydrolysis. Binding of IST1 (P53843) to VPS4 negatively regulates VPS4 activity by blocking binding to the ESCRT machinery.

Properties: Soluble, catalytically inactive dimers or hexamers oligomerise upon interaction of its MIT domain with ESCRT-III MIM1 and/or MIM2 domains forming two stacked hexameric or heptameric rings with a central pore through which ESCRT-III substrates are translocated in an ATP-dependent manner.

Gene Ontology: ATPase activity (GO:0016887); nuclear envelope reassembly (GO:0031468); plasma membrane repair (GO:0001778); nucleus organization (GO:0006997); autophagosome maturation (GO:0097352); autophagy (GO:0006914); plasma membrane (GO:0005886); ATP binding (GO:0005524); nuclear pore (GO:0005643); midbody (GO:0030496); multivesicular body assembly (GO:0036258); ATPase complex (GO:1904949); midbody abscission (GO:0061952); late endosome to lysosome transport via multivesicular body sorting pathway (GO:0061764); multivesicular body sorting pathway (GO:0071985); membrane fission (GO:0090148)

Components:
VPS4 (Vacuolar protein sorting-associated protein 4, UniProt P52917)

EC: 3.6.4.6
PDB structures: 2rko
EMDB maps: 1481, 5040
Evidence: physical interaction evidence used in manual assertion (ECO:0000353)
References: PMID 21925211